D-Glucosamine + Chitosan(n) <=> Chitosan(n+1) + H2O
KEGG reaction R06225

Equation
D-Glucosamine + Chitosan(n) <=> Chitosan(n+1) + H2O

Compounds
- H2O (C00001, H2O)
- D-Glucosamine (C00329, C6H13NO5)

Enzymes
- exo-1,4-beta-D-glucosaminidase (EC 3.2.1.165)

Comment
- Same as: R01966 R08715
